Pathway: chorismate biosynthesis
Organism: Pseudomonas syringae pv. tomato (strain ATCC BAA-871 / DC3000)

Class: Metabolic intermediate biosynthesis

Sub-pathway: chorismate from D-erythrose 4-phosphate and phosphoenolpyruvate
Step 2 of 7: 3-dehydroquinate synthase, gene aroB (PSPTO_5126), UniProt Q87V15, EC 4.2.3.4
  7-phospho-2-dehydro-3-deoxy-D-arabino-heptonate = 3-dehydroquinate + phosphate [RHEA:21968]
  Cofactors: NAD(+), Co(2+), Zn(2+)
  Location: Cytoplasm
  Function: Catalyzes the conversion of 3-deoxy-D-arabino-heptulosonate 7-phosphate (DAHP) to dehydroquinate (DHQ).
  Evidence for the pathway: by sequence model
Step 3 of 7: 3-dehydroquinate dehydratase, gene aroQ (PSPTO_4859), UniProt Q87VS6, EC 4.2.1.10
  3-dehydroquinate = 3-dehydroshikimate + H2O [RHEA:21096]
  Function: Catalyzes a trans-dehydration via an enolate intermediate.
  Evidence for the pathway: by sequence model
Step 5 of 7: Shikimate kinase, gene aroK (PSPTO_5127), UniProt Q87V14, EC 2.7.1.71
  shikimate + ATP = 3-phosphoshikimate + ADP + H(+) [RHEA:13121]
  Cofactors: Mg(2+)
  Location: Cytoplasm
  Function: Catalyzes the specific phosphorylation of the 3-hydroxyl group of shikimic acid using ATP as a cosubstrate.
  Evidence for the pathway: by sequence model
Step 6 of 7: 3-phosphoshikimate 1-carboxyvinyltransferase, gene aroA (PSPTO_1041), UniProt Q888I3, EC 2.5.1.19
  3-phosphoshikimate + phosphoenolpyruvate => 5-O-(1-carboxyvinyl)-3-phosphoshikimate + phosphate [RHEA:21256]
  Location: Cytoplasm
  Function: Catalyzes the transfer of the enolpyruvyl moiety of phosphoenolpyruvate (PEP) to the 5-hydroxyl of shikimate-3-phosphate (S3P) to produce enolpyruvyl shikimate-3-phosphate and inorganic phosphate.
  Evidence for the pathway: by sequence model
Step 7 of 7: Chorismate synthase, gene aroC (PSPTO_2043), UniProt Q884P5, EC 4.2.3.5
  5-O-(1-carboxyvinyl)-3-phosphoshikimate = chorismate + phosphate [RHEA:21020]
  Cofactors: FMNH2
  Function: Catalyzes the anti-1,4-elimination of the C-3 phosphate and the C-6 proR hydrogen from 5-enolpyruvylshikimate-3-phosphate (EPSP) to yield chorismate, which is the branch point compound that serves as the starting substrate for the three terminal pathways of aromatic amino acid biosynthesis. This reaction introduces a second double bond into the aromatic ring system.
  Evidence for the pathway: by sequence model
